Curated chemical-gene interactions, Comparative Toxicogenomics Database
Organism: Homo sapiens

Interactions in context:
- MAPT protein mutant form results in decreased abundance of the compound (PMID 39172838)
- PF-06840003 inhibits the reaction [MAPT protein mutant form results in decreased abundance of the compound] (PMID 39172838)

Effects on cell and tissue processes:
- [Malathion results in increased alpha-amino acid metabolic process] which affects the metabolism of the compound, in Hep G2 Cells (PMID 30673264)
- [Isoniazid affects amino acid metabolic process] which results in decreased abundance of the compound, in Hep G2 Cells (PMID 40015660)
- [[Melatonin co-treated with ortho-topolin riboside] affects amino acid metabolic process] which results in decreased abundance of the compound, in A549 Cells (PMID 38325522)
- [[Melatonin co-treated with ortho-topolin riboside] affects amino acid metabolic process] which results in decreased abundance of the compound, in Lung, Cell Line, Tumor (PMID 38325522)
- [mono-(2-ethylhexyl)phthalate affects amino acid metabolic process] which results in increased abundance of the compound, in Adipocytes (PMID 22017230)
- [ortho-topolin riboside affects amino acid metabolic process] which affects the abundance of the compound, in Lung, Cell Line, Tumor (PMID 38325522)
- [ortho-topolin riboside affects amino acid metabolic process] which results in decreased abundance of the compound, in Lung, Cell Line, Tumor (PMID 35066937)
- [ortho-topolin riboside affects amino acid metabolic process] which results in decreased abundance of the compound, in Lung, Cell Line (PMID 35066937)
- [ortho-topolin riboside affects amino acid metabolic process] which results in decreased abundance of the compound, in A549 Cells (PMID 35066937)
- [[Air Pollutants results in increased abundance of [Particulate Matter co-treated with Nitrogen Dioxide]] which affects aspartate metabolic process] which affects the abundance of the compound, in Serum (PMID 35091019)
- [Hydroxychloroquine affects aspartate metabolic process] which results in increased abundance of the compound, in Retinal Pigment Epithelium, Cell Line (PMID 32721430)
- [Niclosamide affects aspartate metabolic process] which results in increased abundance of the compound, in Neurons, Cell Line, Transformed, Intracellular Space (PMID 36318118)
- [[Plasticizers co-treated with Cosmetics co-treated with Flame Retardants co-treated with perfluorooctanoic acid co-treated with Phytoestrogens] affects aspartate metabolic process] which affects the abundance of the compound, in MCF-7 Cells (PMID 33325755)
- [aristolochic acid I affects cellular metabolic process] which results in increased abundance of the compound, in Kidney, Cell Line (PMID 33212167)
- Liraglutide inhibits the reaction [[Pyruvaldehyde affects cellular metabolic process] which results in decreased abundance of the compound], in Neural Stem Cells, Cell Line, Tumor (PMID 35985417)
- [Pyruvaldehyde affects cellular metabolic process] which results in decreased abundance of the compound, in Neural Stem Cells, Cell Line, Tumor (PMID 35985417)
- the compound results in increased negative regulation of toxin transport, in MCF-7 Cells (PMID 28174119)
- [the compound results in increased negative regulation of toxin transport] which results in decreased import of beta-N-methylamino-L-alanine, in MCF-7 Cells (PMID 28174119)
- [[Mustard Gas results in increased protein alkylation] which results in increased alkylation of TRPA1 protein] which results in increased alkylation of the compound, in HEK293 Cells (PMID 36371551)

Compound: Aspartic Acid (MeSH D001224)
